Ortholog: Cyvirus helicase-primase helicase subunit
KEGG ortholog K26849
Symbol: ORF71

Functional classification:
KEGG Orthology (KO) > Not Included in Pathway or Brite > Unclassified: genetic information processing > Viral proteins
